Association of Genes of the NO Pathway with Altitude Disease and Hypoxic Pulmonary Hypertension
Association of Genes of the NO Pathway with Altitude Disease and Hypoxic Pulmonary Hypertension. Juliane Hannemann, et al. J Clin Med. 2021 Dec;10(24):5761. PMC8704804, F1

Schematic representation of the L-arginine—dimethylarginine—nitric oxide pathway. L-arginine is the substrate for endothelial NO synthase and arginases, resulting in the formation of NO and L-citrulline or L-ornithine, respectively. L-arginine residues within specific proteins are subject to methylation by protein arginine N-methyltransferases (PRMTs). After protein hydrolysis, asymmetric (ADMA) and symmetric dimethylarginine (SDMA) are released. ADMA is a competitive inhibitor of nitric oxide synthases (NOS). ADMA, but not SDMA, is degraded by dimethylarginine dimethylaminohydrolases (DDAH1 and DDAH2) into L-citrulline and dimethylamine (DMA). Both dimethylarginines may be cleaved by an alternative pathway through alanine glyoxylate aminotransferase 2 (AGXT2), resulting in the formation of symmetric or asymmetric dimethylguanidinovaleric acid (DMGV and DM’GV). Genes in which single nucleotide polymorphisms were studied in the present study are highlighted in red.

Candidate Homo sapiens genes, from OCR of the figure and alias matching: ARG1, ARG2, DDAH1, DDAH2, AGXT2
